Rubisco-independent carbon assimilation
Increasing Photosynthetic Carbon Assimilation in C3 Plants to Improve Crop Yield: Current and Future Strategies. Christine A. Raines. Plant Physiol. 2011 Jan;155(1):36-42. PMC3075778, F2

Rubisco-independent carbon assimilation. C4-glyoxalate (MOG) cycle—a model-developed hypothetical carbon fixation pathway. This pathway uses the enzyme phosphoenolpyruvate carboxylase (PEPCase) to fix atmospheric CO2 into oxaloacetate and the only output product of this cycle is glyoxalate. PPDK, Pyruvate phosphate dikinase; MDH, malate dehydrogenase. The arrows in blue are speculative routes for carbon that may be need to be engineered to maintain the MOG cycle in addition to linking with a partial C3cycle to provide the intermediates for biosynthesis of isoprenoids (G-3-P), shikimate (E-4-P), Suc (G-3-P), starch (Fru-6-P), and nucleotides (R-5-P). Adapted from .
